Cadmium (part 14 of 30)
Mus musculus, Comparative Toxicogenomics Database, MeSH D002104

- Dietary Fats promotes the reaction [Cadmium results in increased expression of METTL3 protein] (PMID 36084736)
- METTL3 protein affects the reaction [Palmitic Acid promotes the reaction [Cadmium results in decreased expression of STRA8 mRNA]] (PMID 36084736)
- METTL3 protein affects the reaction [Palmitic Acid promotes the reaction [Cadmium results in decreased expression of STRA8 protein]] (PMID 36084736)
- Palmitic Acid promotes the reaction [Cadmium results in increased expression of METTL3 protein] (PMID 36084736)
- phenyl-N-tert-butylnitrone inhibits the reaction [Palmitic Acid promotes the reaction [Cadmium results in increased expression of METTL3 protein]] (PMID 36084736)
- [Cadmium Chloride results in increased abundance of Cadmium] which results in increased expression of METTL9 mRNA (PMID 37236586)
- [Cadmium Chloride results in increased abundance of Cadmium] which results in decreased expression of MEX3C mRNA (PMID 37236586)
- [Cadmium Chloride results in increased abundance of Cadmium] which results in decreased expression of MFAP3L mRNA (PMID 28111341)
- [Cadmium Chloride results in increased abundance of Cadmium] which results in decreased expression of MFF mRNA (PMID 37236586)
- [Cadmium Chloride results in increased abundance of Cadmium] which results in increased expression of MFHAS1 mRNA (PMID 37236586)
- [Cadmium Chloride results in increased abundance of Cadmium] which results in decreased expression of MFN2 protein (PMID 34952138)
- [Cadmium Chloride results in increased abundance of Cadmium] which results in decreased expression of MFSD11 mRNA (PMID 37236586)
- [Cadmium Chloride results in increased abundance of Cadmium] which results in decreased expression of MFSD14A mRNA (PMID 37236586)
- [Cadmium Chloride results in increased abundance of Cadmium] which results in decreased expression of MFSD14B mRNA (PMID 37236586)
- [Cadmium Chloride results in increased abundance of Cadmium] which results in increased expression of MFSD3 mRNA (PMID 28111341)
- [Cadmium Chloride results in increased abundance of Cadmium] which results in increased expression of MFSD4B4 mRNA (PMID 37325564)
- [Cadmium Chloride results in increased abundance of Cadmium] which results in decreased expression of MGAT2 mRNA (PMID 37236586)
- [Cadmium Chloride results in increased abundance of Cadmium] which results in decreased expression of MGAT3 mRNA (PMID 28111341)
- [Cadmium Chloride results in increased abundance of Cadmium] which results in increased expression of MGAT4A mRNA (PMID 28111341, 37236586)
- [Cadmium Chloride results in increased abundance of Cadmium] which results in increased expression of MGAT4B mRNA (PMID 37236586)
- [Cadmium Chloride results in increased abundance of Cadmium] which results in increased expression of MGLL mRNA (PMID 38382403)
- [Cadmium Chloride results in increased abundance of Cadmium] which results in increased expression of MGMT mRNA (PMID 37236586)
- [Tetradecanoylphorbol Acetate co-treated with [Cadmium Chloride results in increased abundance of Cadmium]] affects the expression of MGMT mRNA (PMID 31904401)
- [Cadmium Chloride results in increased abundance of Cadmium] which results in increased expression of MGST3 mRNA (PMID 37236586)
- [Cadmium co-treated with Dietary Fats] results in increased expression of MHC mRNA (PMID 34875320)
- Cadmium promotes the reaction [Dietary Fats results in increased expression of MHC mRNA] (PMID 34875320)
- [Cadmium Chloride results in increased abundance of Cadmium] which results in decreased expression of MIB1 mRNA (PMID 37236586)
- [Cadmium Chloride results in increased abundance of Cadmium] which results in decreased expression of MIB2 mRNA (PMID 37325564)
- [Cadmium Chloride results in increased abundance of Cadmium] which results in decreased expression of MICAL1 mRNA (PMID 37325564)
- [Cadmium Chloride results in increased abundance of Cadmium] which results in increased expression of MICAL1 mRNA (PMID 37236586)
- [Cadmium Chloride results in increased abundance of Cadmium] which results in decreased expression of MICAL2 mRNA (PMID 37236586)
- [Cadmium Chloride results in increased abundance of Cadmium] which results in decreased expression of MICALL2 mRNA (PMID 37236586)
- [Cadmium Chloride results in increased abundance of Cadmium] which results in increased expression of MID1IP1 mRNA (PMID 37236586)
- [Cadmium Chloride results in increased abundance of Cadmium] which results in increased expression of MIDN mRNA (PMID 28111341)
- [Cadmium Chloride results in increased abundance of Cadmium] which results in decreased expression of MIER1 mRNA (PMID 37236586)
- [Cadmium Chloride results in increased abundance of Cadmium] which results in decreased expression of MIER3 mRNA (PMID 37236586)
- [Cadmium Chloride results in increased abundance of Cadmium] which results in increased expression of MIER3 mRNA (PMID 37325564)
- 3-(4-methylphenylsulfonyl)-2-propenenitrile inhibits the reaction [Cadmium results in increased expression of MIF mRNA] (PMID 23085580)
- MIF protein results in decreased susceptibility to Cadmium (PMID 23085580)
- [Cadmium Chloride results in increased abundance of Cadmium] which results in decreased expression of MIGA1 mRNA (PMID 37236586)
- [Cadmium Chloride results in increased abundance of Cadmium] which affects the expression of MIGA2 mRNA (PMID 37236586)
- [Cadmium Chloride results in increased abundance of Cadmium] which results in decreased expression of MIGA2 mRNA (PMID 37325564)
- [Cadmium Chloride results in increased abundance of Cadmium] which results in decreased expression of MILL2 mRNA (PMID 37325564)
- [Cadmium Chloride results in increased abundance of Cadmium] which results in decreased expression of MILR1 mRNA (PMID 28111341)
- [Cadmium Chloride results in increased abundance of Cadmium] which results in decreased expression of MINDY1 mRNA (PMID 28111341)
- [Cadmium Chloride results in increased abundance of Cadmium] which results in increased expression of MINDY1 mRNA (PMID 37236586)
- [Cadmium Chloride results in increased abundance of Cadmium] which affects the expression of MINDY2 mRNA (PMID 37236586)
- [Cadmium Chloride results in increased abundance of Cadmium] which results in decreased expression of MINDY3 mRNA (PMID 37236586)
- [Cadmium Chloride results in increased abundance of Cadmium] which results in increased expression of MINDY4 mRNA (PMID 37236586, 37325564)
- [Cadmium Chloride results in increased abundance of Cadmium] which results in increased expression of MINK1 mRNA (PMID 28111341, 37236586)
- [Cadmium Chloride results in increased abundance of Cadmium] which affects the expression of MIOS mRNA (PMID 37236586)
- MIOX protein promotes the reaction [Cadmium results in increased phosphorylation of MLKL protein] (PMID 35100813)
- MIOX protein results in increased susceptibility to Cadmium (PMID 35100813)
- [Cadmium Chloride results in increased abundance of Cadmium] which affects the expression of MIR107 mRNA (PMID 28892167)
- [Cadmium Chloride results in increased abundance of Cadmium] which results in increased expression of MIR107 mRNA (PMID 28892167)
- [Cadmium Chloride results in increased abundance of Cadmium] which results in increased expression of MIR1249 mRNA (PMID 37236586)
- [Cadmium Chloride results in increased abundance of Cadmium] which results in increased expression of MIR126A mRNA (PMID 28892167)
- [Cadmium Chloride results in increased abundance of Cadmium] which results in increased expression of MIR129-1 mRNA (PMID 28892167)
- [Cadmium Chloride results in increased abundance of Cadmium] which results in increased expression of MIR132 mRNA (PMID 28892167)
- [Cadmium Chloride results in increased abundance of Cadmium] which results in increased expression of MIR133B mRNA (PMID 28892167)
- [Cadmium Chloride results in increased abundance of Cadmium] which results in increased expression of MIR139 mRNA (PMID 28892167)
- [Cadmium Chloride results in increased abundance of Cadmium] which results in increased expression of MIR142 mRNA (PMID 28892167)
- [Cadmium Chloride results in increased abundance of Cadmium] which results in increased expression of MIR144 mRNA (PMID 28892167)
- [Cadmium Chloride results in increased abundance of Cadmium] which results in increased expression of MIR150 mRNA (PMID 28892167)
- [Cadmium Chloride results in increased abundance of Cadmium] which results in increased expression of MIR153 mRNA (PMID 28892167)
- [Cadmium Chloride results in increased abundance of Cadmium] which results in decreased expression of MIR17HG mRNA (PMID 37325564)
- [Cadmium Chloride results in increased abundance of Cadmium] which results in decreased expression of MIR1894 mRNA (PMID 28892167)
- [Cadmium Chloride results in increased abundance of Cadmium] which results in increased expression of MIR190A mRNA (PMID 28892167)
- [Cadmium Chloride results in increased abundance of Cadmium] which results in decreased expression of MIR1912 mRNA (PMID 28892167)
- [Cadmium Chloride results in increased abundance of Cadmium] which results in decreased expression of MIR1953 mRNA (PMID 28892167)
- [Cadmium Chloride results in increased abundance of Cadmium] which results in decreased expression of MIR19A mRNA (PMID 28892167)
- [Cadmium Chloride results in increased abundance of Cadmium] which results in increased expression of MIR1B mRNA (PMID 28892167)
- [Cadmium Chloride results in increased abundance of Cadmium] which results in decreased expression of MIR202 mRNA (PMID 28892167)
- [Cadmium Chloride results in increased abundance of Cadmium] which affects the expression of MIR20B mRNA (PMID 28892167)
- [Cadmium Chloride results in increased abundance of Cadmium] which results in increased expression of MIR219A-2 mRNA (PMID 28892167)
- [Cadmium Chloride results in increased abundance of Cadmium] which results in decreased expression of MIR21A mRNA (PMID 28892167)
- [Cadmium Chloride results in increased abundance of Cadmium] which results in increased expression of MIR221 mRNA (PMID 28892167)
- [Arsenic co-treated with Cadmium co-treated with Lead] results in increased expression of MIR222 mRNA (PMID 31769258)
- [Cadmium Chloride results in increased abundance of Cadmium] which results in increased expression of MIR223HG mRNA (PMID 37236586)
- [Cadmium Chloride results in increased abundance of Cadmium] which results in decreased expression of MIR22HG mRNA (PMID 37236586)
- [Cadmium Chloride results in increased abundance of Cadmium] which results in decreased expression of MIR25 mRNA (PMID 28892167)
- [Cadmium Chloride results in increased abundance of Cadmium] which results in decreased expression of MIR27A mRNA (PMID 28892167)
- [Cadmium Chloride results in increased abundance of Cadmium] which results in decreased expression of MIR291A mRNA (PMID 28892167)
- [Cadmium Chloride results in increased abundance of Cadmium] which results in increased expression of MIR29C mRNA (PMID 28892167)
- [Cadmium Chloride results in increased abundance of Cadmium] which results in increased expression of MIR302A mRNA (PMID 28892167)
- [Cadmium Chloride results in increased abundance of Cadmium] which results in decreased expression of MIR302D mRNA (PMID 28892167)
- [Cadmium Chloride results in increased abundance of Cadmium] which results in decreased expression of MIR32 mRNA (PMID 28892167)
- [Cadmium Chloride results in increased abundance of Cadmium] which results in decreased expression of MIR322 mRNA (PMID 28892167)
- [Cadmium Chloride results in increased abundance of Cadmium] which results in increased expression of MIR323 mRNA (PMID 28892167)
- [Cadmium Chloride results in increased abundance of Cadmium] which results in increased expression of MIR326 mRNA (PMID 28892167)
- [Cadmium Chloride results in increased abundance of Cadmium] which results in increased expression of MIR330 mRNA (PMID 28892167)
- [Cadmium Chloride results in increased abundance of Cadmium] which results in increased expression of MIR338 mRNA (PMID 28892167)
- [Cadmium Chloride results in increased abundance of Cadmium] which results in decreased expression of MIR346 mRNA (PMID 28892167)
- [Cadmium Chloride results in increased abundance of Cadmium] which results in increased expression of MIR3473A mRNA (PMID 28892167)
- [Cadmium Chloride results in increased abundance of Cadmium] which results in increased expression of MIR3473B mRNA (PMID 28892167)
- [Cadmium Chloride results in increased abundance of Cadmium] which results in decreased expression of MIR34B mRNA (PMID 28892167)
- [Cadmium Chloride results in increased abundance of Cadmium] which results in increased expression of MIR34B mRNA (PMID 28892167)
- [Cadmium Chloride results in increased abundance of Cadmium] which results in decreased expression of MIR351 mRNA (PMID 37325564)
- [Cadmium Chloride results in increased abundance of Cadmium] which results in decreased expression of MIR3535 mRNA (PMID 37236586)
- [Cadmium Chloride results in increased abundance of Cadmium] which results in decreased expression of MIR375 mRNA (PMID 28892167)
- [Cadmium Chloride results in increased abundance of Cadmium] which results in increased expression of MIR376A mRNA (PMID 28892167)
- [Cadmium Chloride results in increased abundance of Cadmium] which results in increased expression of MIR376B mRNA (PMID 28892167)
- [Cadmium Chloride results in increased abundance of Cadmium] which results in increased expression of MIR379 mRNA (PMID 28892167)
- [Cadmium Chloride results in increased abundance of Cadmium] which results in increased expression of MIR380 mRNA (PMID 28892167)
- [Cadmium Chloride results in increased abundance of Cadmium] which results in increased expression of MIR384 mRNA (PMID 28892167)
- [Cadmium Chloride results in increased abundance of Cadmium] which results in increased expression of MIR410 mRNA (PMID 28892167)
- [Cadmium Chloride results in increased abundance of Cadmium] which results in decreased expression of MIR450-2 mRNA (PMID 28892167)
- [Cadmium Chloride results in increased abundance of Cadmium] which results in increased expression of MIR467F mRNA (PMID 28892167)
- [Cadmium Chloride results in increased abundance of Cadmium] which results in increased expression of MIR488 mRNA (PMID 28892167)
- [Cadmium Chloride results in increased abundance of Cadmium] which results in decreased expression of MIR489 mRNA (PMID 28892167)
- [Cadmium Chloride results in increased abundance of Cadmium] which results in increased expression of MIR496A mRNA (PMID 28892167)
- [Cadmium Chloride results in increased abundance of Cadmium] which results in decreased expression of MIR5099 mRNA (PMID 28892167)
- [Cadmium Chloride results in increased abundance of Cadmium] which results in decreased expression of MIR5121 mRNA (PMID 28892167)
- [Cadmium Chloride results in increased abundance of Cadmium] which results in increased expression of MIR539 mRNA (PMID 28892167)
- [Cadmium Chloride results in increased abundance of Cadmium] which results in decreased expression of MIR542 mRNA (PMID 28892167)
- [Cadmium Chloride results in increased abundance of Cadmium] which results in increased expression of MIR543 mRNA (PMID 28892167)
- [Cadmium Chloride results in increased abundance of Cadmium] which results in increased expression of MIR551B mRNA (PMID 28892167)
- [Cadmium Chloride results in increased abundance of Cadmium] which results in increased expression of MIR5618 mRNA (PMID 37236586)
- [Cadmium Chloride results in increased abundance of Cadmium] which results in decreased expression of MIR5625 mRNA (PMID 28892167)
- [Cadmium Chloride results in increased abundance of Cadmium] which results in decreased expression of MIR672 mRNA (PMID 28892167)
- [Cadmium Chloride results in increased abundance of Cadmium] which results in decreased expression of MIR687 mRNA (PMID 37236586)
- [Cadmium Chloride results in increased abundance of Cadmium] which results in decreased expression of MIR7212 mRNA (PMID 37236586)
- [Cadmium Chloride results in increased abundance of Cadmium] which results in increased expression of MIR741 mRNA (PMID 28892167)
- [Cadmium Chloride results in increased abundance of Cadmium] which results in increased expression of MIR7B mRNA (PMID 28892167)
- [Cadmium Chloride results in increased abundance of Cadmium] which results in decreased expression of MIR93 mRNA (PMID 28892167)
- [Cadmium Chloride results in increased abundance of Cadmium] which results in decreased expression of MIRG mRNA (PMID 37325564)
- [Cadmium Chloride results in increased abundance of Cadmium] which results in increased expression of MIS12 mRNA (PMID 37236586)
- [Cadmium Chloride results in increased abundance of Cadmium] which results in increased expression of MITD1 mRNA (PMID 37236586)
- [Cadmium Chloride results in increased abundance of Cadmium] which results in increased expression of MIX23 mRNA (PMID 37236586)
- [Cadmium Chloride results in increased abundance of Cadmium] which results in increased expression of MKNK2 mRNA (PMID 37236586)
- [Cadmium Chloride results in increased abundance of Cadmium] which results in increased expression of MLEC mRNA (PMID 28111341)
- [Cadmium Chloride results in increased abundance of Cadmium] which results in increased expression of MLF2 mRNA (PMID 28111341)
- [Cadmium Chloride results in increased abundance of Cadmium] which results in decreased expression of MLH3 mRNA (PMID 37236586)
- necrostatin-1 inhibits the reaction [Cadmium results in increased expression of MLKL protein] (PMID 35100813)
- necrostatin-1 inhibits the reaction [Cadmium results in increased phosphorylation of MLKL protein] (PMID 35100813)
- [Cadmium Chloride results in increased abundance of Cadmium] which results in increased expression of MLLT10 mRNA (PMID 28111341)
- [Cadmium Chloride results in increased abundance of Cadmium] which results in increased expression of MLLT11 mRNA (PMID 37236586)
- [Cadmium Chloride results in increased abundance of Cadmium] which results in decreased expression of MLLT3 mRNA (PMID 37236586)
- [Cadmium Chloride results in increased abundance of Cadmium] which results in increased expression of MLLT3 mRNA (PMID 28111341)
- [Cadmium Chloride results in increased abundance of Cadmium] which results in decreased expression of MLLT6 mRNA (PMID 37236586)
- [Cadmium Chloride results in increased abundance of Cadmium] which results in decreased expression of MLST8 mRNA (PMID 37236586)
- [Cadmium Chloride results in increased abundance of Cadmium] which affects the expression of MLX mRNA (PMID 28111341)
- [Cadmium Chloride results in increased abundance of Cadmium] which results in decreased expression of MLXIP mRNA (PMID 28111341)
- [Cadmium Chloride results in increased abundance of Cadmium] which results in decreased expression of MMAB mRNA (PMID 37325564)
- [Cadmium Chloride results in increased abundance of Cadmium] which results in increased expression of MMAB mRNA (PMID 37236586)
- [Cadmium Chloride results in increased abundance of Cadmium] which results in increased expression of MMACHC mRNA (PMID 37236586)
- [Cadmium Chloride results in increased abundance of Cadmium] which results in increased expression of MMP19 mRNA (PMID 37236586)
- Asian ginseng inhibits the reaction [[cadmium sulfate results in increased abundance of Cadmium] which results in increased expression of MMP2 mRNA] (PMID 36090678)
- [Cadmium Chloride results in increased abundance of Cadmium] which results in increased expression of MMP2 protein (PMID 31048218)
- [cadmium sulfate results in increased abundance of Cadmium] which results in increased expression of MMP2 mRNA (PMID 36090678)
- Dexamethasone inhibits the reaction [[cadmium sulfate results in increased abundance of Cadmium] which results in increased expression of MMP2 mRNA] (PMID 36090678)
- [Cadmium Chloride results in increased abundance of Cadmium] which results in increased expression of MMP24 mRNA (PMID 28111341)
- [Cadmium Chloride results in increased abundance of Cadmium] which results in increased expression of MMP25 mRNA (PMID 28111341)
- [Cadmium Chloride results in increased abundance of Cadmium] which affects the expression of MMP28 mRNA (PMID 28111341)
- [Cadmium Chloride results in increased abundance of Cadmium] which results in increased expression of MMP3 protein (PMID 34791780)
- caffeic acid phenethyl ester inhibits the reaction [[Cadmium Chloride results in increased abundance of Cadmium] which results in increased expression of MMP3 protein] (PMID 34791780)
- [Cadmium Chloride results in increased abundance of Cadmium] which results in decreased expression of MMP8 mRNA (PMID 37236586)
- [Cadmium Chloride results in increased abundance of Cadmium] which results in increased expression of MMP9 protein (PMID 31793751)
- [Cadmium Chloride results in increased abundance of Cadmium] which results in decreased expression of MMS19 mRNA (PMID 37236586)
- [Cadmium Chloride results in increased abundance of Cadmium] which results in decreased expression of MNT mRNA (PMID 37325564)
- [Cadmium Chloride results in increased abundance of Cadmium] which results in decreased expression of MOB1B mRNA (PMID 37236586)
- [Cadmium Chloride results in increased abundance of Cadmium] which results in decreased expression of MOCS2 mRNA (PMID 37236586)
- [Cadmium Chloride results in increased abundance of Cadmium] which results in increased expression of MOGAT1 mRNA (PMID 37236586)
- [Cadmium Chloride results in increased abundance of Cadmium] which affects the expression of MON1B mRNA (PMID 37236586)
- [Cadmium Chloride results in increased abundance of Cadmium] which results in increased expression of MON1B mRNA (PMID 37236586)
- [Cadmium Chloride results in increased abundance of Cadmium] which results in decreased expression of MOSMO mRNA (PMID 37236586)
- [Cadmium Chloride results in increased abundance of Cadmium] which results in decreased expression of MOV10 mRNA (PMID 37325564)
- [Cadmium Chloride results in increased abundance of Cadmium] which results in increased expression of MOV10 mRNA (PMID 37236586)
- [Cadmium Chloride results in increased abundance of Cadmium] which results in increased expression of MPEG1 mRNA (PMID 37236586)
- Cadmium promotes the reaction [Dextran Sulfate results in increased activity of MPO protein] (PMID 32711312)
- [Cadmium Chloride results in increased abundance of Cadmium] which results in increased expression of MPP1 mRNA (PMID 37236586)
- [Cadmium Chloride results in increased abundance of Cadmium] which results in decreased expression of MPP7 mRNA (PMID 37236586)
- [Cadmium Chloride results in increased abundance of Cadmium] which results in increased expression of MPPE1 mRNA (PMID 37236586)
- [Cadmium Chloride results in increased abundance of Cadmium] which results in increased expression of MPRIP mRNA (PMID 28111341)
- [Cadmium Chloride results in increased abundance of Cadmium] which results in increased expression of MPST mRNA (PMID 37236586)
- [Cadmium Chloride results in increased abundance of Cadmium] which results in increased expression of MPV17L mRNA (PMID 37236586)
- [Cadmium Chloride results in increased abundance of Cadmium] which results in decreased expression of MPV17L2 mRNA (PMID 37236586)
- [Cadmium Chloride results in increased abundance of Cadmium] which results in increased expression of MR1 mRNA (PMID 37236586)
- [Cadmium Chloride results in increased abundance of Cadmium] which results in decreased expression of MRAP mRNA (PMID 37236586)
- [Cadmium Chloride results in increased abundance of Cadmium] which results in increased expression of MRC1 protein (PMID 33359024)
- [Cadmium Chloride results in increased abundance of Cadmium] which results in decreased expression of MREG mRNA (PMID 37236586)
- [Cadmium Chloride results in increased abundance of Cadmium] which results in increased expression of MRGPRG mRNA (PMID 37325564)
- [Cadmium Chloride results in increased abundance of Cadmium] which results in decreased expression of MRI1 mRNA (PMID 37236586)
- [Cadmium Chloride results in increased abundance of Cadmium] which results in increased expression of MRM1 mRNA (PMID 28111341)
- [Cadmium Chloride results in increased abundance of Cadmium] which results in decreased expression of MROH7 mRNA (PMID 37325564)
- [Cadmium Chloride results in increased abundance of Cadmium] which results in increased expression of MRPL11 mRNA (PMID 37236586)
- [Cadmium Chloride results in increased abundance of Cadmium] which results in increased expression of MRPL12 mRNA (PMID 37236586)
- [Cadmium Chloride results in increased abundance of Cadmium] which results in increased expression of MRPL14 mRNA (PMID 37236586)
- [Cadmium Chloride results in increased abundance of Cadmium] which results in increased expression of MRPL4 mRNA (PMID 37236586)
- [Cadmium Chloride results in increased abundance of Cadmium] which results in decreased expression of MRPL40 mRNA (PMID 37236586)
- [Cadmium Chloride results in increased abundance of Cadmium] which results in increased expression of MRPL48 mRNA (PMID 37236586)
- [Cadmium Chloride results in increased abundance of Cadmium] which results in decreased expression of MRPL57 mRNA (PMID 37236586)
- [Cadmium Chloride results in increased abundance of Cadmium] which results in decreased expression of MRPS10 mRNA (PMID 37236586)
- [Cadmium Chloride results in increased abundance of Cadmium] which results in decreased expression of MRPS12 mRNA (PMID 37325564)
- [Cadmium Chloride results in increased abundance of Cadmium] which results in increased expression of MRPS15 mRNA (PMID 37236586)
- [Cadmium Chloride results in increased abundance of Cadmium] which results in decreased expression of MRPS16 mRNA (PMID 37236586)
- [Cadmium Chloride results in increased abundance of Cadmium] which results in increased expression of MRPS22 mRNA (PMID 37325564)
- [Cadmium Chloride results in increased abundance of Cadmium] which results in decreased expression of MRPS27 mRNA (PMID 37236586)
- [Cadmium Chloride results in increased abundance of Cadmium] which results in decreased expression of MRPS33 mRNA (PMID 37236586)
- [Cadmium Chloride results in increased abundance of Cadmium] which results in increased expression of MRPS34 mRNA (PMID 28111341)
- [Cadmium Chloride results in increased abundance of Cadmium] which results in increased expression of MRTO4 mRNA (PMID 37325564)
- [Cadmium Chloride results in increased abundance of Cadmium] which results in decreased expression of MS4A6C mRNA (PMID 37236586)
- [Cadmium Chloride results in increased abundance of Cadmium] which results in decreased expression of MSANTD4 mRNA (PMID 37236586)
- [Cadmium Chloride results in increased abundance of Cadmium] which results in increased expression of MSC mRNA (PMID 37236586)
- [Cadmium Chloride results in increased abundance of Cadmium] which results in decreased expression of MSH3 mRNA (PMID 37325564)
- [Cadmium Chloride results in increased abundance of Cadmium] which results in decreased expression of MSI2 mRNA (PMID 37236586)
- [Cadmium Chloride results in increased abundance of Cadmium] which results in decreased expression of MSL1 mRNA (PMID 37236586)
- [Cadmium Chloride results in increased abundance of Cadmium] which results in decreased expression of MSL2 mRNA (PMID 37236586)
- [Cadmium Chloride results in increased abundance of Cadmium] which results in increased expression of MSLN mRNA (PMID 37325564)
- [Cadmium Chloride results in increased abundance of Cadmium] which results in increased expression of MSRA mRNA (PMID 37236586)
- [Cadmium Chloride results in increased abundance of Cadmium] which results in decreased expression of MSRB1 mRNA (PMID 37325564)
- [Cadmium Chloride results in increased abundance of Cadmium] which results in increased expression of MSRB1 mRNA (PMID 37236586)
- [Cadmium Chloride results in increased abundance of Cadmium] which results in increased expression of MSRB3 mRNA (PMID 37236586)
- bisphenol A inhibits the reaction [Cadmium results in increased expression of MT1 mRNA] (PMID 11771854)
- bisphenol A inhibits the reaction [Cadmium results in increased expression of MT1 protein] (PMID 11771854)
- [Cadmium Chloride results in increased abundance of Cadmium] which results in increased expression of MT1 mRNA (PMID 31048218, 32645461, 33387572)
- [Cadmium Chloride results in increased abundance of Cadmium] which results in increased expression of MT1 protein (PMID 31048218)
- [Cadmium co-treated with Arsenic co-treated with Mercury co-treated with Diclofenac co-treated with flumequine] results in increased expression of MT1 mRNA (PMID 38945390)
- [ferric nitrilotriacetate co-treated with Hydrogen Peroxide] inhibits the reaction [MT1 protein binds to Cadmium] (PMID 22001350)
- MT1 protein affects the susceptibility to Cadmium (PMID 7890668)
- MT1 protein binds to Cadmium (PMID 22001350)
- MTF1 protein affects the reaction [Cadmium results in increased expression of MT1 mRNA] (PMID 18458062)
- NFE2L2 protein affects the reaction [[Cadmium Chloride results in increased abundance of Cadmium] which results in increased expression of MT1 mRNA] (PMID 33398418)
- [Sodium Selenite co-treated with Cadmium co-treated with Arsenic co-treated with Mercury co-treated with Diclofenac co-treated with flumequine] results in increased expression of MT1 mRNA (PMID 38945390)
- Tamoxifen inhibits the reaction [bisphenol A inhibits the reaction [Cadmium results in increased expression of MT1 protein]] (PMID 11771854)
- USF1 affects the reaction [Cadmium results in increased expression of MT1 mRNA] (PMID 10605938)
- [Cadmium Chloride results in increased abundance of Cadmium] which results in increased expression of MT2 mRNA (PMID 32645461, 33387572, 33398418)
- [Cadmium co-treated with Arsenic co-treated with Mercury co-treated with Diclofenac co-treated with flumequine] results in increased expression of MT2 mRNA (PMID 38945390)
